ModelSEED biochemistry: EC 1.2.2

20 reactions.

rxn02254 | Formate:ferricytochrome-b1 oxidoreductase | Formate + Ferricytochrome b1 <=> CO2 + H+ + Ferrocytochrome b1 | EC 1.2.2.1; not balanced as written (CI:1)
rxn08465 | formate dehydrogenase (quinone-8) (periplasm) | Formate [outside] + 2 H+ [inside] + Ubiquinone-8 [inside] => CO2 [inside] + H+ [outside] + Ubiquinol-8 [inside] | EC 1.2.2.1; also called formate dehydrogenase (quinone-8)
rxn08466 | Formate Dehydrogenase (menaquinone-8) (periplasm) | Formate [outside] + 2 H+ [inside] + Menaquinone 8 [inside] <=> CO2 [inside] + H+ [outside] + Menaquinol 8 [inside] | EC 1.2.2.1; also called Formate Dehydrogenase (menaquinone-8)
rxn10114 | formate dehydrogenase (quinone-8: 2 protons) | Formate [inside] + 3 H+ [inside] + Ubiquinone-8 [inside] => CO2 [inside] + 2 H+ [outside] + Ubiquinol-8 [inside] | EC 1.2.2.1; BiGG FDH2
rxn10115 | Formate Dehydrogenase (menaquinone-8: 2 protons) | Formate [inside] + 3 H+ [inside] + Menaquinone 8 [inside] <=> CO2 [inside] + 2 H+ [outside] + Menaquinol 8 [inside] | EC 1.2.2.1; BiGG FDH3
rxn11978 | Formate:ferricytochrome-b1 oxidoreductase | Formate + 2 Ferricytochrome b1 <=> CO2 + H+ + 2 Ferrocytochrome b1 | EC 1.2.2.1; KEGG R03146
rxn13639 | formate dehydrogenase (quinone-8) (periplasm) | Formate [outside] + H+ [outside] + Ubiquinone-8 [inside] => CO2 [inside] + Ubiquinol-8 [inside] | EC 1.2.2.1; BiGG FDH4pp; also called formate dehydrogenase (quinone-8)
rxn13640 | Formate Dehydrogenase (menaquinone-8) (periplasm) | Formate [outside] + H+ [outside] + Menaquinone 8 [inside] <=> CO2 [inside] + Menaquinol 8 [inside] | EC 1.2.2.1; BiGG FDH5pp; also called Formate Dehydrogenase (menaquinone-8)
rxn13700 | F or mate Dehydrogenase (methylmenaquinone-7: 1 protons) | Formate [inside] + 2 H+ [outside] + methylmenaquinone 7 [outside] <=> CO2 [inside] + H+ [inside] + methymenaquinol 7 [outside] | EC 1.2.2.1; BiGG FDH10; also called Formate Dehydrogenase (methylmenaquinone-7: 1 protons)
rxn13701 | F or mate Dehydrogenase (menaquinone-7: 1 protons) | Formate [inside] + 2 H+ [outside] + Menaquinone 7 [outside] <=> CO2 [inside] + H+ [inside] + mql7 [outside] | EC 1.2.2.1; BiGG FDH9; also called Formate Dehydrogenase (menaquinone-7: 1 protons); not balanced as written (MI:C:-25/H:-42)
rxn13775 | Formate oxidoreductase | Formate + Oxidizedferredoxin <=> CO2 + H+ + Reducedferredoxin | EC 1.2.2.1
rxn19716 | formate dehydrogenase (cytochrome) | Formate + FERRICYTOCHROME-B1 <=> CO2 + FERROCYTOCHROME-B1 | EC 1.2.2.1; MetaCyc FORMATE-DEHYDROGENASE-CYTOCHROME-RXN; also called formate dehydrogenase; formate:cytochrome b1 oxidoreductase; formate:ferricytochrome-b1 oxidoreductase; not balanced as written (CPDFORMERROR)
rxn09167 | pyruvic (cytochrome b1) dehydrogenase | H2O + Pyruvate + Ubiquinone-8 => CO2 + Acetate + Ubiquinol-8 | EC 1.2.2.2, 1.2.5.1; MetaCyc RXN-11496; BiGG POX; Rhea 29167, 29168, 29169, 29170; also called pyruvate dehydrogenase; pyruvate dehydrogenase (cytochrome) (incorrect); pyruvate dehydrogenase (quinone); pyruvate oxidase
rxn28122 | Pyruvate dehydrogenase | H2O + Pyruvate + Ubiquinone-8 <=> CO2 + Acetate + ubiquinol(8) | EC 1.2.2.2; also called Pyruvate dehydrogenase (cytochrome); Pyruvic dehydrogenase
rxn37078 | pyruvic (cytochrome b1) dehydrogenase | H2O + Pyruvate + Ubiquinone-8 => CO2 + Acetate + Ubiquinol-8 | EC 1.2.2.2, 1.2.5.1; MetaCyc RXN-11496; BiGG POX; Rhea 29167, 29168, 29169, 29170; also called pyruvate dehydrogenase; pyruvate dehydrogenase (cytochrome) (incorrect); pyruvate dehydrogenase (quinone); pyruvate oxidase; obsolete duplicate of rxn09167
rxn06344 | Formate:ferricytochrome-c-553 oxidoreductase | Formate + Cytochrome c3+ <=> CO2 + Cytochrome c2+ | EC 1.2.2.3; KEGG R03215; not balanced as written (CI:1)
rxn17203 | formate:ferricytochrome-c-553 oxidoreductase | Formate + Oxidized-cytochromes-c553 <=> CO2 + H+ + Reduced-cytochromes-c553 | EC 1.2.2.3; MetaCyc 1.2.2.3-RXN; also called formate dehydrogenase (cytochrome-c-553); not balanced as written (CI:1)
rxn00207 | Carbon-monoxide:oxygen oxidoreductase | H2O + O2 + CO => CO2 + H2O2 + H+ | EC 1.2.2.4; KEGG R00276
rxn06766 | carbon monoxide, water:cytochrome b-561 oxidoreductase | H2O + CO + 2 Ferricytochrome b-561 <=> CO2 + 2 H+ + 2 Ferrocytochrome b-561 | EC 1.2.2.4; KEGG R04698; not balanced as written (CPDFORMERROR)
rxn17204 | carbon monoxide oxygenase (cytochrome b-561) | H2O + CO + 2 Cytochromes-B561-Ox <=> CO2 + 3 H+ + 2 Cytochromes-B561-Red | EC 1.2.2.4; MetaCyc 1.2.2.4-RXN; also called CO dehydrogenase; carbon monoxide oxidase; carbon monoxide,water:cytochrome b-561 oxidoreductase; carbon monoxide:methylene blue oxidoreductase